Candidate Mus musculus genes, from OCR of the figure and alias matching: Acr, Cyp2e1, oh

Caption: The metabolic pathway of ACR.
Paper: The Mechanism of Acrylamide-Induced Neurotoxicity: Current Status and Future Perspectives. Mengyao Zhao, et al. Front Nutr. 2022;9:859189. PMC8993146, F1
Pathway figure: Mechanism of Acrylamide-Induced Neurotoxicity: Current Status and Future Perspectives
